One subsystem of Bordbar2011_TissueSpecific-Adipocyte_MetabolicNetwork (BioModels MODEL1111070000), a genome-scale metabolic model of Homo sapiens: 2 reactions and 2 genes.

reaction | equation | compartment | EC | gene rule | PMID
formate-tetrahydrofolate ligase, mitochondrial | ATP + Formate + 5,6,7,8-Tetrahydrofolate <-> 10-Formyltetrahydrofolate + ADP + Phosphate | mitochondrion | - | NM_005956.2 or NM_015440.3 | -
Formaldehyde activation (spontaneous) | Formaldehyde + 5,6,7,8-Tetrahydrofolate -> H2O + 5,10-Methylenetetrahydrofolate | cytoplasm | - | - | -

Subsystem: Vitamins & Cofactor Biosynthesis